pyridoxine 5'-phosphate synthase (EC 2.6.99.2): catalytic mechanism

Pyridoxine 5'-phosphate synthase (PdxJ) catalyses the complicated ring closure reaction between the two acyclic compounds 1-deoxy-D-xylulose-5-phosphate (DXP) and 3-amino-2-oxopropyl phosphate (AAP) to form pyridoxine 5'-phosphate (PNP) and inorganic phosphate. The product of the PdxJ reaction is then oxidised by PdxH to form pyridoxal 5'-phosphate (PLP). PLP is the active form of vitamin B6 (pyridoxine or pyridoxal), a versatile catalyst, acting as a coenzyme in a multitude of reactions, including decarboxylations, deaminations and transaminations.
Reference protein: Pyridoxine 5'-phosphate synthase, pdxJ (P0A794) of Escherichia coli (strain K12)
Reaction: 1-deoxy-D-xylulose 5-phosphate(2-) (CHEBI:57792) + 3-ammonio-2-oxopropyl phosphate(1-) (CHEBI:57279) => 2 water (CHEBI:15377) + hydron (CHEBI:15378) + hydrogenphosphate (CHEBI:43474) + pyridoxine 5'-phosphate(2-) (CHEBI:58589)

Catalytic residues:
- His193 (His193 in PDB 1ho1 chain A, CATH 3.20.20.70): electrostatic stabiliser, hydrogen bond acceptor, hydrogen bond donor, proton acceptor, proton donor
- Arg51 (Arg51 in PDB 1ho1 chain A, CATH 3.20.20.70): attractive charge-charge interaction, electrostatic stabiliser, hydrogen bond donor, increase acidity, increase basicity
- Asn9 (Asn9 in PDB 1ho1 chain A, CATH 3.20.20.70): electrostatic stabiliser, hydrogen bond donor
- His12 (His12 in PDB 1ho1 chain A, CATH 3.20.20.70): attractive charge-charge interaction, hydrogen bond acceptor, hydrogen bond donor, proton acceptor, proton donor
- His45 (His45 in PDB 1ho1 chain A, CATH 3.20.20.70): attractive charge-charge interaction, electrostatic stabiliser, hydrogen bond acceptor, hydrogen bond donor, proton acceptor, proton donor
- Arg47 (Arg47 in PDB 1ho1 chain A, CATH 3.20.20.70): attractive charge-charge interaction, electrostatic stabiliser, increase acidity, increase basicity
- Glu72 (Glu72 in PDB 1ho1 chain A, CATH 3.20.20.70): electrostatic stabiliser, hydrogen bond acceptor, hydrogen bond donor, proton acceptor, proton donor, proton relay
- Glu153 (Glu153 in PDB 1ho1 chain A, CATH 3.20.20.70): electrostatic stabiliser, hydrogen bond acceptor
- Thr103 (Thr103 in PDB 1ho1 chain A, CATH 3.20.20.70): electrostatic stabiliser, hydrogen bond acceptor

Mechanism proposal 1 (rating 3 of 3): The two substrates react to form a Schiff base. Then His45 deprotonates the C3 of the intermediate, which initiates double bond rearrangement, with the Schiff base acting as an electron sink. The Schiff base reforms, initiating a double bond rearrangement and resulting in the elimination of water, which obtains it's proton from Glu72. Glu72 then deprotonates the remaining hydroxide, which initiates a double bond rearrangement and eliminates phosphate. His12 activates water, which initiates a nucleophilic addition to the newly formed C=C. This causes ring closure, and the resulting oxyanion is protonated by His193. Glu72 is activated by a water molecule. Glu72 deprotonates the C4 carbon, initiating the elimination of hydroxide, which obtains a proton from His12. His193 deprotonates C6, initiating a double bond rearrangement that results in the protonation of O3' by His45.
Step 1. The 3-amino-2-oxopropyl phosphate substrate initiates a nucleophilic attack upon the 1-deoxy-D-xylulose 5-phosphate in the first step of a Schiff base formation. The carbonyl oxygen is assumed to deprotonate the amine.
Step 2. The newly formed secondary amine initiates a intramolecular elimination of water, which obtains its proton first from Glu72, and then from water. The nature of the proton donor in this step is not entirely clear, it has been assumed to be a water molecule, due to the presence of a water channel in the enzyme [PMID:12206776].
Step 3. His45 deprotonates the C3 of the intermediate, which initiates double bond rearrangement, with the Schiff base acting as an electron sink.
Step 4. The Schiff base reforms, initiating a double bond rearrangement and resulting in the elimination of water, which obtains it's proton from Glu72.
Step 5. Glu72 deprotonates the remaining hydroxide, which initiates a double bond rearrangement and eliminates phosphate.
Step 6. His12 activates water, which initiates a nucleophilic addition to the newly formed C=C. This causes ring closure, and the resulting oxyanion is protonated by His193. Glu72 is activated by a water molecule. It is suggested that one of the histidines at the top of the active site are responsible for the activation of water in this step. His12 and His52 are both candidates [PMID:12206776].
Step 7. Glu72 deprotonates the C4 carbon, initiating the elimination of hydroxide, which obtains a proton from His12.
Step 8. His193 deprotonates C6, initiating a double bond rearrangement that results in the protonation of O3' by His45.
Chemical components: bimolecular nucleophilic addition, intramolecular nucleophilic addition, cyclisation, intermediate terminated, inferred reaction step, overall product formed, bimolecular elimination, proton relay, assisted tautomerisation (not keto-enol), unimolecular elimination by the conjugate base, dehydration, overall reactant used, intermediate formation, proton transfer, intramolecular elimination
References: Enzyme–ligand Complexes of Pyridoxine 5′-Phosphate Synthase: Implications for Substrate Binding and Catalysis (PMID:12206776); Multistate Binding in Pyridoxine 5‘-Phosphate Synthase: 1.96 Å Crystal Structure in Complex with 1-Deoxy-d-xylulose Phosphate† (PMID:12269807); Pyridoxal phosphate: biosynthesis and catabolism. (PMID:21767669)
